# PAH deficiency
KEGG variant 5053v1, Homo sapiens
Type: Loss of function
Gene: PAH  phenylalanine hydroxylase

[Variations]
- mutations; OmimVar: 612349

[Networks]
- Phenylalanine and tyrosine metabolism (nt06016)

[Diseases]
- Phenylketonuria (H00167)

[Drugs that target it]
- Pegvaliase: D11077<JP/US>

[References]
- Danecka MK et al. Mapping the functional landscape of frequent phenylalanine hydroxylase (PAH) genotypes promotes personalised medicine in phenylketonuria. J Med Genet 52:175-85 (2015) PMID:25596310
